Upregulation, growth arrest and DNA-damage-inducible beta a leads to Activation, MAPK
Key event relationship 3583, AOP-Wiki
Upstream event: Upregulation, growth arrest and DNA-damage-inducible beta a
Downstream event: Activation, MAPK

Part of:
- DBDPE-induced DNA damage increase in liver leading to Non-alcoholic fatty liver disease via liver steatosis and inhibition of regeneration (AOP 591)